Saccharomyces cerevisiae S288C: enzymatic reactions outside pathways, EC 1.17

Source: YeastPathways

Reactions:
- a ribonucleoside diphosphate + a reduced thioredoxin => a 2'-deoxyribonucleoside 5'-diphosphate + an oxidized thioredoxin + H2O (EC 1.17.4.1; RIBONUCLEOSIDE-DIP-REDUCTI-RXN)
   enzyme: ribonucleoside-diphosphate reductase, encoded by RNR1 (YER070W) + RNR3 (YIL066C) + RNR2 (YJL026W) + RNR4 (YGR180C); cofactors: binuclear non-heme iron cluster; evidence: experimental, PMID 10716984
   enzyme: ribonucleotide-diphosphate reductase, encoded by RNR2 (YJL026W) + RNR4 (YGR180C) + RNR1 (YER070W); evidence: experimental, PMID 10716984
- ferroheme o + H2O + 2 oxidized electron carrier => ferroheme a + 2 reduced two electron carrier (EC 1.17.99.9; RXN-18399)
   enzyme: heme a synthase, encoded by COX15 (YER141W)
